Relations of Homo sapiens ARHGDIA in PhosphoSitePlus, through Pathway Commons

ARHGDIA has its phosphorylation controlled by BRSK2 [PMID 15225553, 18768928, 20028975, 25159151, 29121646, 29873699 and 2 more]; PAK1 [PMID 15225553, 18768928, 20028975, 23312004, 23749302, 23911959 and 9 more]; PRKACA [PMID 15225553, 18768928, 20028975, 25159151, 29121646, 29873699 and 2 more]; PRKCA [PMID 17197445, 17636025, 20166139, 20363803, 20472934, 21712546 and 13 more]; SRC [PMID 16943322, 20028975, 20736484, 21253578, 25814448, 32003021 and 1 more].